Reaction catalysed:
- alpha-L-arabinopyanose + NAD(+) = L-arabinono-1,4-lactone + NADH + H(+)
- alpha-L-arabinopyanose + NADP(+) = L-arabinono-1,4-lactone + NADPH + H(+)
Rhea reactions: alpha-L-arabinopyanose + NAD(+) = L-arabinono-1,4-lactone + NADH + H(+) (RHEA:17925); alpha-L-arabinopyanose + NADP(+) = L-arabinono-1,4-lactone + NADPH + H(+) (RHEA:42664)
Pathways recorded on its proteins:
- Carbohydrate degradation; L-arabinose degradation via L-arabinono-1,4-lactone pathway (2)

Swiss-Prot proteins (2 in 2 organisms):
- Azospirillum brasilense: araA (Q53TZ2)
- Haloferax volcanii (strain ATCC 29605 / DSM 3757 / JCM 8879 / NBRC 14742 / NCIMB 2012 / VKM B-1768 / DS2) (Halobacterium volcanii): xacB (D4GP33)

This is EC 1.1.1.376, L-arabinose 1-dehydrogenase [NAD(P)(+)].
Other names: L-arabino-aldose dehydrogenase
Class: Oxidoreductases (EC 1.-.-.-) > Acting on the CH-OH group of donors (EC 1.1.-.-) > With NAD(+) or NADP(+) as acceptor (EC 1.1.1.-)
Comments:
- The enzymes from the bacterium Azospirillum brasilense and the archaeon Haloferax volcanii are part of the L-arabinose degradation pathway and prefer NADP(+) over NAD(+).
- In vitro the enzyme from Azospirillum brasilense shows also high catalytic efficiency with D-galactose.
- The enzyme is specific for alpha-L-arabinopyranose.
